Dioxolanes
Rattus norvegicus, Comparative Toxicogenomics Database, MeSH D004148

Dioxolanes results in decreased activity of protein:
- Cyp2e1, Cyp3a2, Cyp3a23-3a1, Hmox1, Hmox2 (PMID 16331285)
